Involvement of Inflammasome Components in Kidney Disease
Involvement of Inflammasome Components in Kidney Disease. Ana Karina Aranda-Rivera, et al. Antioxidants (Basel). 2022 Feb;11(2):246. PMC8868482, F1

Activation of NOD-like receptor (NLR) family pyrin domain containing 3 (NLRP3) inflammasome mediated by redox-signalling, mitochondria and ER-stress during acute kidney injury (AKI). The binding of angiotensin II (Ang II) to its receptor, the angiotensin receptor 1 (ATR1), triggers ROS overproduction by stimulating NADPH oxidases (NOXs) in the plasmatic membrane. The ROS produced by NOXs induces the activation of the redox-sensitive pathway, including extracellular signal-regulated kinase (ERK), c-Jun N-terminal kinases (JNK) and p38, proteins able to activate to nuclear factor κ-light-chain-enhancer of activated B cells (NF-κB). The latter promotes the transcription of target genes such as NLRP3, pro-interleukin 1 β (IL-1β) and pro-interleukin 18 (IL-18). Under mitochondrial dysfunction, ROS are also generated, named mitochondrial ROS (mtROS), which activates the priming steps of inflammasome mediated by the redox-sensitive proteins. Further, excessive mtROS leads to the translocation of thioredoxin-interacting protein (TXNIP) from the cytosol to the mitochondria. In mitochondria, TXNIP interacts with thioredoxin 2 (TRX2), inhibiting its activity, promoting the interaction with NLRP3 protein. Moreover, mitochondrial antiviral signalling protein (MAVS), an adaptor protein, is involved in NLRP3 localization in the mitochondria and participates in the inflammasome formation by promoting this interaction with apoptosis-associated speck-like protein containing a CARD (ASC). High levels of mtROS activate mitophagy, a negative regulator of inflammasome; however, in the case of AKI, mitophagy is dysfunctional, contributing to NLRP3 inflammasome activation. Another protein that activates inflammasome is death-associated protein kinase (DAPK), which activates caspase-1. On the other hand, the endoplasmic stress reticulum produces ROS and triggers unfolded protein response (UPR), recognized as an inductor of the inflammasome. Figure created using BioRender (Toronto, ON, Canada).

Text mining of the figure suggests these Homo sapiens genes: XBP1, ATF6, MAVS, TXNIP, NLRP3
Text mining of the figure suggests these Mus musculus genes: Xbp1, Atf6, Mavs, Txnip, Nlrp3
